MNXR146891: Nucleoside-diphosphate phosphohydrolase

Reaction: Nucleotide + phosphate = NDP + H2O
Not balanced or not checked.
EC numbers: 3.6.1.6 (nucleoside diphosphate phosphatase)

The same reaction in each source database:
- ModelSEED rxn05813 (Nucleoside-diphosphate phosphohydrolase; R00329): H2O + NDP = Phosphate + Nucleotide
